MNXR143815: RXN-11660.c

Reaction: UDP (MNXM1102128) + benzoyl-beta-D-glucoside (MNXM16237) = UDP-alpha-D-glucose (MNXM1364019) + benzoate (MNXM217)
Mass and charge balanced.
Compounds:
- UDP (MNXM1102128; chebi:58223), C9H11N2O12P2, charge -3, SMILES O=C1C=CN([C@@H]2O[C@H](COP(=O)([O-])OP(=O)([O-])[O-])[C@@H](O)[C@H]2O)C(=O)N1
- benzoyl-beta-D-glucoside (MNXM16237; chebi:141410), C13H16O7, charge 0, SMILES O=C(O[C@@H]1O[C@H](CO)[C@@H](O)[C@H](O)[C@H]1O)C1=CC=CC=C1
- UDP-alpha-D-glucose (MNXM1364019; chebi:58885), C15H22N2O17P2, charge -2, SMILES O=C1C=CN([C@@H]2O[C@H](COP(=O)([O-])OP(=O)([O-])O[C@H]3O[C@H](CO)[C@@H](O)[C@H](O)[C@H]3O)[C@@H](O)[C@H]2O)C(=O)N1
- benzoate (MNXM217; chebi:16150), C7H5O2, charge -1, SMILES O=C([O-])C1=CC=CC=C1
EC numbers: 2.4.1; 2.4.1.-

The same reaction in each source database:
- MetaCyc RXN-11660: UDP-alpha-D-glucose + benzoate => benzoyl-beta-D-glucopyranose + UDP
- ModelSEED rxn22030 (RXN-11660.c): H+ + Benzoate + UDP-GLUCOSE = UDP + benzenecarboxylic acid beta-D-glucose ester
- ModelSEED rxn37088 (RXN-11660.c.metaexp.CPD-12575): UDP-glucose + H+ + Benzoate = UDP + benzenecarboxylic acid beta-D-glucose ester
